cold shock domain protein A
KEGG ortholog K06099
Symbol: CSDA, ZONAB

[Pathways]
Tight junction (map04530)

[Functional classification]
KEGG Orthology (KO) > Brite Hierarchies > Protein families: genetic information processing > Transcription factors
KEGG Orthology (KO) > Brite Hierarchies > Protein families: genetic information processing > Spliceosome
Transcription factors > Eukaryotic type > beta-Scaffold factors with minor groove contacts > Cold-shock domain factors, DbpA-like
Spliceosome > Other splicing related proteins > Spliceosome associated proteins (SAPs) > RNA binding proteins (RBPs)

[Genes in model organisms]
Homo sapiens (human): YBX3
Mus musculus (house mouse): Ybx3
Rattus norvegicus (rat): Ybx3

[References]
Giorgini F et al. Translational repression by MSY4 inhibits spermatid differentiation in mice. Development 129:3669-79 (2002) doi:10.3410/f.1007896.99615
Coles LS et al. Cold shock domain proteins repress transcription from the GM-CSF promoter. Nucleic Acids Res 24:2311-7 (1996) PMID:8710501
